Reaction: NAD+ + Carnitine <-> NADH + H+ + 3-Dehydrocarnitine (SABIO-RK)
KEGG Reaction: R02395